DalviGarcia2021 - Dopaminergic and Serotonergic-Kynurenine model (BioModels MODEL2103060001)

A mathematical model predicting a novel role of the dopamine and serotonin metabolites DOPAL and 5-HIAL in the ethiology of depression, which is facilitated through increased cortisol levels.
Publication: A model of dopamine and serotonin-kynurenine metabolism in cortisolemia: Implications for depression | Felipe Dalvi-Garcia, Luis L. Fonseca, Ana Tereza R. Vasconcelos, Cecilia Hedin-Pereira, Eberhard O. Voit | PLOS Computational Biology , 5/ 2021 , Volume 17 , Issue 5 , pages: e1008956 , DOI: 10.1371/journal.pcbi.1008956 | School of Medicine and Surgery | A major factor contributing to the etiology of depression is a neurochemical imbalance of the dopaminergic and serotonergic systems, which is caused by persistently high levels of circulating stress hormones. Here, a computational model is proposed to investigate the interplay between dopaminergic and serotonergic-kynurenine metabolism under cortisolemia and its consequences for the onset of depression. The model was formulated as a set of nonlinear ordinary differential equations represented with power-law functions. Parameter values were obtained from experimental data reported in the literature, biological databases, and other general information, and subsequently fine-tuned through optimization. Model simulations predict that changes in the kynurenine pathway, caused by elevated levels of cortisol, can increase the risk of neurotoxicity and lead to increased levels of 3,4-dihydroxyphenylaceltahyde (DOPAL) and 5-hydroxyindoleacetaldehyde (5-HIAL). These aldehydes contribute to alpha-synuclein aggregation and may cause mitochondrial fragmentation. Further model analysis demonstrated that the inhibition of both serotonin transport and kynurenine-3-monooxygenase decreased the levels of DOPAL and 5-HIAL and the neurotoxic risk often associated with depression. The mathematical model was also able to predict a novel role of the dopamine and serotonin metabolites DOPAL and 5-HIAL in the ethiology of depression, which is facilitated through increased cortisol levels. Finally, the model analysis suggests treatment with a combination of inhibitors of serotonin transport and kynurenine-3-monooxygenase as a potentially effective pharmacological strategy to revert the slow-down in monoamine neurotransmission that is often triggered by inflammation.

Format: Other